Category: checkpoint
Organism: Homo sapiens
Source: ICELLNET, functional category of intercellular communication
Parent category: ligand

Members (35):
1. CD160, CD274, CD40LG, CD70, CD80, CLEC4G, FGL1, HHLA2, HLA-A, HLA-B, HLA-C, HLA-DPA1, HLA-DPB1, HLA-DQA1, HLA-DQA2, HLA-DQB1, HLA-DQB2, HLA-DRA, HLA-DRB1, HLA-DRB3, HLA-DRB4, HLA-DRB5, HLA-F, HLA-G, ICOSLG, LGALS3, LGALS9, NCR3LG1, NECTIN2, NECTIN3, PDCD1LG2, TAFA2, TNFSF18, TNFSF4, TNFSF9